Participants:
- a hexanoate ester [hexanoate ester]: CHEBI:87656; formula C6H11O2R, charge 0; SMILES *OC(=O)CCCCC
- H2O [water]: CHEBI:15377; formula H2O, charge 0; SMILES O
- an aliphatic alcohol [aliphatic alcohol]: CHEBI:2571; formula HOR, charge 0; SMILES *O
- hexanoate: CHEBI:17120; formula C6H11O2, charge -1; SMILES CCCCCC(=O)[O-]
- H(+) [hydron]: CHEBI:15378; formula H, charge 1; SMILES [H+]
Reaction SMILES (left to right): *OC(=O)CCCCC.[H]O[H]>>*O.CCCCCC(=O)[O-].[H+]
Status: approved, chemically balanced.

Enzymes curated in Swiss-Prot (12 proteins, 6 organisms):
- Escherichia coli (strain K12): tesA, Thioesterase 1/protease 1/lysophospholipase L1 (P0ADA1; experimental; PMID:9070299)
- Mycobacterium tuberculosis (strain ATCC 25618 / H37Rv): Rv0045c, Esterase Rv0045c (I6XU97; experimental; PMID:20957207); lipY, Triacylglycerol lipase (I6Y2J4; experimental; PMID:26398213); TB22.2, Esterase Rv3036c (I6YF08; experimental; PMID:25224799); PE16, Esterase PE16 (L7N697; experimental; PMID:23383323); lipL, Esterase/beta-lactamase LipL (P71778; experimental; PMID:26398213); lipC, Esterase LipC (P96402; experimental; PMID:22038913); cut7, Carboxylesterase Culp1 (P9WP43; physiological direction left-to-right; experimental; PMID:20103719, PMID:23843969)
- Pseudideonella sakaiensis (Ideonella sakaiensis): ISF6_4831, Poly(ethylene terephthalate) hydrolase (A0A0K8P6T7; experimental; PMID:26965627, PMID:30502092)
- Thermobifida alba (Thermomonospora alba): est2, Cutinase est2 (F7IX06; physiological direction left-to-right; experimental; PMID:20393707, PMID:22183084)
- Unknown prokaryotic organism: Leaf-branch compost cutinase (G9BY57; experimental; PMID:22194294)
- Escherichia coli O6:H1 (strain CFT073 / ATCC 700928 / UPEC): tesA, Thioesterase 1/protease 1/lysophospholipase L1 (P0ADA2; by similarity)

Literature: PMID:20957207, PMID:20103719, PMID:25224799, PMID:26398213, PMID:23843969, PMID:11029590, PMID:23383323, PMID:9070299

These participants make up RHEA:47352: a hexanoate ester + H2O = an aliphatic alcohol + hexanoate + H(+)
Gene Ontology function: GO:0106435 carboxylesterase activity
Specific form of: a fatty acid ester + H2O = an aliphatic alcohol + a fatty acid + H(+) (RHEA:59388)
